Organism: Neisseria meningitidis serogroup C / serotype 2a (strain ATCC 700532 / DSM 15464 / FAM18)

Sub-pathway: D-glycero-alpha-D-manno-heptose 7-phosphate and D-glycero-beta-D-manno-heptose 7-phosphate from sedoheptulose 7-phosphate
Step 1 of 1: Phosphoheptose isomerase, gene gmhA (NMC2070), UniProt A1KWG6, EC 5.3.1.28
  2 D-sedoheptulose 7-phosphate = D-glycero-alpha-D-manno-heptose 7-phosphate + D-glycero-beta-D-manno-heptose 7-phosphate [RHEA:27489]
  Cofactors: Zn(2+)
  Location: Cytoplasm
  Function: Catalyzes the isomerization of sedoheptulose 7-phosphate in D-glycero-D-manno-heptose 7-phosphate.
  Evidence for the pathway: by sequence model

Pathway: D-glycero-D-manno-heptose 7-phosphate biosynthesis (carbohydrate biosynthesis) in Neisseria meningitidis serogroup C / serotype 2a (strain ATCC 700532 / DSM 15464 / FAM18).
